# CHL1
Organism: Homo sapiens
Identifier: O00533
Protein name: Neural cell adhesion molecule L1-like protein

Regulation collected from pathway and interaction resources:
ALCAM (CD166 antigen) acts on CHL1 [connectomeDB2020; PMID 31300520]
CHL1 (Neural cell adhesion molecule L1-like protein) acts on CHL1 [CellPhoneDB, ICELLNET; PMID 35922511]
CNTN1 (Contactin-1) acts on CHL1 [Cellinker; PMID 32589946]
CNTN5 (Contactin-5) acts on CHL1 [Cellinker, Wojtowicz2020; PMID 32822567]
FSTL5 (Follistatin-related protein 5) acts on CHL1 [Cellinker, Wojtowicz2020; PMID 32822567]
L1CAM (Neural cell adhesion molecule L1) acts on CHL1 [CellPhoneDB, Cellinker, Wojtowicz2020; PMID 32822567]
AR (Androgen receptor) regulates transcription of CHL1 [HTRIdb; PMID 20610535]
hsa-miR-10a-5p targets the mRNA of CHL1 [miRTarBase; PMID 22634495]

Intercellular roles and location: adhesion, cell adhesion, cell surface, cell surface ligand, ecm, intracellular, ligand, plasma membrane, plasma membrane transmembrane, receptor, secreted, transmembrane, transmembrane predicted